DDX42: innate immunity interactions
Curated in InnateDB. Organism: Homo sapiens.

- APP physically associates with DDX42 (physical association). protein array, PMID 21832049